Pathway figure: Vanillic acid attenuates H2O2-induced injury in H9c2 cells by regulating mitophagy via the PINK1/Parkin/Mfn2 signaling pathway
Paper: Vanillic acid attenuates H2O2-induced injury in H9c2 cells by regulating mitophagy via the PINK1/Parkin/Mfn2 signaling pathway. Manxue Mei, et al. Front Pharmacol. 2022;13:976156. PMC9490375, F7

Caption: Mechanism of VA regulating mitophagy by the PINK1/Parkin/Mfn2 pathway.
